pentose phosphate pathway (non-oxidative branch)
Source: HumanCyc, through Pathway Commons. Organism: Homo sapiens.
Pathway Commons derived these pairs by rule from the database's reactions. Any PMIDs belong to those reactions, and may not test the pair.

Relations between its molecules:
- RPE catalyses a step that precedes the step catalysed by TKTL1 [PMID 20923965]; TKTL2 [PMID 4382012, 13575411, 20923965]; TKT [PMID 2581946, 4382012, 7396409, 8419340, 9357955, 13575411 and 1 more].
- RPIA catalyses a step that precedes the step catalysed by TKTL1, TKTL2 [PMID 14988808]; TKT [PMID 8419340, 14988808].
- TALDO1 catalyses a step that precedes the step catalysed by TKTL1, TKTL2 [PMID 11283793]; TKT [PMID 8300619, 8419340, 9357955, 10869557, 11283793].
- TKT catalyses a step that precedes the step catalysed by TALDO1 [PMID 8300619, 8419340, 9357955, 10869557, 11283793, 15877206 and 4 more].
- Each of TKTL1, TKTL2 catalyses a step that precedes the step catalysed by TALDO1 [PMID 11283793].
- D-Ribose 5-phosphate is consumed under control of TKTL1, TKTL2; TKT [PMID 8419340].
- Each of D-erythrose 4-phosphate(2-), D-xylulose 5-phosphate(2-) is consumed under control of TKTL1, TKTL2; TKT [PMID 8419340, 9357955].
- sedoheptulose 7-phosphate(2-) is consumed under control of TALDO1 [PMID 11283793].
- D-ribulose 5-phosphate(2-) is consumed under control of RPE [PMID 2581946, 7396409, 20923965]; RPIA [PMID 14988808].
- D-glyceraldehyde 3-phosphate(2-) is consumed under control of TALDO1 [PMID 8300619, 10869557, 11283793, 15877206, 18331807, 18987987 and 2 more].
- D-Ribose 5-phosphate is used to produce D-glyceraldehyde 3-phosphate(2-), sedoheptulose 7-phosphate(2-).
- D-erythrose 4-phosphate(2-) is used to produce beta-D-fructofuranose 6-phosphate(2-) [PMID 9357955]; D-glyceraldehyde 3-phosphate(2-) [PMID 8300619, 9357955, 10869557, 11283793].
- sedoheptulose 7-phosphate(2-) is used to produce D-erythrose 4-phosphate(2-), beta-D-fructofuranose 6-phosphate(2-).
- D-xylulose 5-phosphate(2-) is used to produce sedoheptulose 7-phosphate(2-); D-glyceraldehyde 3-phosphate(2-), beta-D-fructofuranose 6-phosphate(2-) [PMID 9357955].
- D-ribulose 5-phosphate(2-) is used to produce D-Ribose 5-phosphate; D-xylulose 5-phosphate(2-) [PMID 2581946, 7396409, 20923965].
- D-glyceraldehyde 3-phosphate(2-) is used to produce D-erythrose 4-phosphate(2-) [PMID 8300619, 9357955, 10869557, 11283793]; beta-D-fructofuranose 6-phosphate(2-) [PMID 8300619, 10869557, 11283793].
- RPE controls production of D-xylulose 5-phosphate(2-) [PMID 2581946, 4382012, 7396409, 13575411, 20923965].
- RPIA controls production of D-Ribose 5-phosphate [PMID 14988808].
- TALDO1 controls production of D-erythrose 4-phosphate(2-), beta-D-fructofuranose 6-phosphate(2-) [PMID 8300619, 10869557, 11283793].
- TKT controls production of sedoheptulose 7-phosphate(2-) [PMID 8419340]; D-glyceraldehyde 3-phosphate(2-), beta-D-fructofuranose 6-phosphate(2-) [PMID 8419340, 9357955].
- Each of TKTL1, TKTL2 controls production of D-glyceraldehyde 3-phosphate(2-), beta-D-fructofuranose 6-phosphate(2-), sedoheptulose 7-phosphate(2-).
- D-Ribose 5-phosphate reacts with D-xylulose 5-phosphate(2-).
- D-erythrose 4-phosphate(2-) reacts with D-xylulose 5-phosphate(2-) [PMID 9357955].
- sedoheptulose 7-phosphate(2-) reacts with D-glyceraldehyde 3-phosphate(2-).

Genes (6): RPE, RPIA, TALDO1, TKT, TKTL1, TKTL2
Small molecules (7): D-Ribose 5-phosphate; D-erythrose 4-phosphate(2-); D-glyceraldehyde 3-phosphate(2-); D-ribulose 5-phosphate(2-); D-xylulose 5-phosphate(2-); beta-D-fructofuranose 6-phosphate(2-); sedoheptulose 7-phosphate(2-)